Pathway figure: Regulatory roles of miRNAs, lncRNAs, and circRNAs in glucose metabolism in oral squamous cell carcinoma
Paper: Involvement of Non-Coding RNAs in the Glucose Metabolic Reprogramming of Oral Squamous Cell Carcinoma: From Mechanisms to Therapeutics. Jiaxin Huang, et al. Biology (Basel). 2026 Mar;15(5). PMC12984526, F3
Possible Homo sapiens genes, matched automatically to the figure's text: CDC73, HK2, MIR5787, G6PD, MIR10A, LDHA, KLF7, PDK1, MIR3666, PFKFB3, F2, ALDOA, GAPDH, ENO1, NUMB

Caption: Regulatory roles of miRNAs, lncRNAs, and circRNAs in glucose metabolism in oral squamous cell carcinoma. 1,3-BPG, 1,3-Bisphosphoglycerate; 2-PG, 2-Phosphoglycerate; 3-PG, 3-Phosphoglycerate; αKG, α-Ketoglutarate; ALDOA, Aldolase A; CDC73, Cell division cycle 73; DHAP, Dihydroxyacetone phosphate; ENO1, Enolase1; F-1,6-BP, Fructose-1,6-bisphosphate; F-2,6-BP, Fructose-2,6-bisphosphate; F-6-P, Fructose-6-phosphate; G-6-P, Glucose-6-phosphate; G6PD, Glucose-6-phosphate dehydrogenase; GA-3-P, Glyceraldehyde-3-phosphate; GAPDH, Glyceraldehyde-3-phosphate dehydrogenase; GLUT1, Glucose transporter 1; HIF-1α, Hypoxia-inducible factor 1 alpha; HK2, Hexokinase 2; IGF2BP3, Insulin-like growth factor 2 mRNA binding protein 3; KLF7, Krüppel-like factor 7; LDHA, Lactate dehydrogenase A; MCT, Monocarboxylate transporter; MT-CO3, Mitochondrial cytochrome c oxidase subunit 3; NQO1, NAD(P)H quinone oxidoreductase 1; PDH, Pyruvate dehydrogenase; PDK-1, Pyruvate dehydrogenase kinase 1; PEP, Phosphoenolpyruvate; PFK, Phosphofructokinase; PFKFB3, 6-Phosphofructo-2-kinase/Fructose-2,6-bisphosphatase 3; PGAM, Phosphoglycerate mutase; PGI, Glucose-6-phosphate isomerase; PGK, Phosphoglycerate kinase; PKM2, Pyruvate kinase M2; PPP, Pentose phosphate pathway; TCA, Tricarboxylic acid
